# MTV complex
Organism: Drosophila melanogaster
Complex Portal accession: CPX-8944
Also called: Moi-Tea-Ver complex

Binds single-stranded DNA in a sequence independent manner, protecting the DNA from cleavage by endonucleases. Binds the HipHop-HOAP complex (CPX-8939) to form terminin telomere-capping complex which binds to chromosome ends in a sequence-independent manner and prevents telomere fusion.

Gene Ontology: protection from non-homologous end joining at telomere (GO:0031848); single-stranded DNA binding (GO:0003697); chromosome, telomeric region (GO:0000781)

Components:
moi (Protein modigliani, UniProt B7Z0L8)
tea (Protein telomere ends associated, UniProt E1JH25)
ver (Protein verrocchio, UniProt Q9VTZ2)

Evidence: biological system reconstruction evidence based on inference from background scientific knowledge used in manual assertion (ECO:0005547)
References: PMID 20679394, PMID 27835648